A drug group

Class:
  Neuropsychiatric agent
  DG01836  Non-benzodiazepine sedative-hypnotics
  DG03202  Hypnotic
  DG01567  GABA-A receptor agonist
  Metabolizing enzyme substrate
  DG01892  CYP1A2 substrate
  DG01642  CYP2C9 substrate
  DG01633  CYP3A/CYP3A4 substrate
  DG02913  CYP3A4 substrate

Name of this drug group: Zolpidem
KEGG drug group DG00922

Members:
  D08690  Zolpidem (INN)
  D00706  Zolpidem tartrate (JP19/USP)  <JP/US>

Comment:
  ATC code: N05CF02
